MNXR161209: Phospholipid: diacylglycerol acyltransferase (16:1(9Z)/20:4(5Z,8Z,11Z,14Z)/16:1(9Z))

Reaction: 1,2-Diacyl-sn-glycerol(16:1(9Z)/20:4(5Z,8Z,11Z,14Z)) + Phosphatidylethanolamine(22:6(4Z,7Z,10Z,13Z,16Z,19Z)/16:1(9Z)) = 1-22:6(4Z,7Z,10Z,13Z,16Z,19Z)-2-lysophosphatidylethanolamine + Triacylglycerol (16:1(9Z)/20:4(5Z,8Z,11Z,14Z)/16:1(9Z))
Not balanced or not checked.

The same reaction in each source database:
- BiGG PLDAGAT_HDE_ARA_HDE_PE_15_c (Phospholipid: diacylglycerol acyltransferase (16:1(9Z)/20:4(5Z,8Z,11Z,14Z)/16:1(9Z))): 1-22:6(4Z,7Z,10Z,13Z,16Z,19Z)-2-lysophosphatidylethanolamine + Triacylglycerol (16:1(9Z)/20:4(5Z,8Z,11Z,14Z)/16:1(9Z)) = 1,2-Diacyl-sn-glycerol(16:1(9Z)/20:4(5Z,8Z,11Z,14Z)) + Phosphatidylethanolamine(22:6(4Z,7Z,10Z,13Z,16Z,19Z)/16:1(9Z))
